Kinetic measurements of one enzymatic reaction
Oncorhynchus mykiss: glucose 1-dehydrogenase (EC 1.1.1.47). Source: Glucose (hexose 6-phosphate) dehydrogenase in liver of rainbow trout (PMID 4397856).
  forward direction; tissue liver; pH 10, 25 °C; specific enz. activity 1.25e-07 katal l^-1, concentration(NAD+) 0.001 M, Km(D-Galactose) 1 M
  forward direction; tissue liver; pH 7.5, 25 °C; Km(D-Galactose) 0.8 M, concentration(NAD+) 0.001 M, specific enz. activity 1.25e-07 katal l^-1

Reaction: NAD+ + D-Galactose <-> NADH + H+ + D-Galactono-1,5-lactone (SABIO-RK)
Pathways: Galactose metabolism
KEGG Reaction: R08544
MetaNetX Reaction: MNXR150324
Rhea Reaction: 42393